Receptor: SV2C
Organism: Homo sapiens
Protein name: Synaptic vesicle glycoprotein 2C

Ligands in cell-cell communication lists:
LAMC3 (Laminin subunit gamma-3): listed by CellChatDB (via LIANA), CellChatDB v2, NicheNet v1, NicheNet v2, OmniPath ligrecextra; LAMININ signalling; ecm-receptor; KEGG: hsa04512; stimulation
LAMA1 (Laminin subunit alpha-1): listed by CellChatDB (via LIANA), CellChatDB v2, OmniPath ligrecextra; LAMININ signalling; ecm-receptor; KEGG: hsa04512; stimulation
LAMA2 (Laminin subunit alpha-2): listed by CellChatDB (via LIANA), CellChatDB v2, OmniPath ligrecextra; LAMININ signalling; ecm-receptor; KEGG: hsa04512; stimulation
LAMA3 (Laminin subunit alpha-3): listed by CellChatDB (via LIANA), CellChatDB v2, OmniPath ligrecextra; LAMININ signalling; ecm-receptor; KEGG: hsa04512; stimulation
LAMA4 (Laminin subunit alpha-4): listed by CellChatDB (via LIANA), CellChatDB v2, OmniPath ligrecextra; LAMININ signalling; ecm-receptor; KEGG: hsa04512; stimulation
LAMA5 (Laminin subunit alpha-5): listed by CellChatDB (via LIANA), CellChatDB v2, OmniPath ligrecextra; LAMININ signalling; ecm-receptor; KEGG: hsa04512; stimulation
LAMB1 (Laminin subunit beta-1): listed by CellChatDB (via LIANA), CellChatDB v2, OmniPath ligrecextra; LAMININ signalling; ecm-receptor; KEGG: hsa04512; stimulation
LAMB2 (Laminin subunit beta-2): listed by CellChatDB (via LIANA), CellChatDB v2, OmniPath ligrecextra; LAMININ signalling; ecm-receptor; KEGG: hsa04512; stimulation
LAMB3 (Laminin subunit beta-3): listed by CellChatDB (via LIANA), CellChatDB v2, OmniPath ligrecextra; LAMININ signalling; ecm-receptor; KEGG: hsa04512; stimulation
LAMC1 (Laminin subunit gamma-1): listed by CellChatDB (via LIANA), CellChatDB v2, OmniPath ligrecextra; LAMININ signalling; ecm-receptor; KEGG: hsa04512; stimulation
LAMC2 (Laminin subunit gamma-2): listed by CellChatDB (via LIANA), CellChatDB v2, OmniPath ligrecextra; LAMININ signalling; ecm-receptor; KEGG: hsa04512; stimulation